Pathway: (R)-pantothenate biosynthesis
Organism: Bacillus cereus (strain ATCC 14579 / DSM 31 / CCUG 7414 / JCM 2152 / NBRC 15305 / NCIMB 9373 / NCTC 2599 / NRRL B-3711)

Class: Cofactor biosynthesis

Sub-pathway: (R)-pantoate from 3-methyl-2-oxobutanoate
Step 1 of 2: 3-methyl-2-oxobutanoate hydroxymethyltransferase, gene panB (BC_1540), UniProt Q81FN7, EC 2.1.2.11
  (6R)-5,10-methylene-5,6,7,8-tetrahydrofolate + 3-methyl-2-oxobutanoate + H2O = 2-dehydropantoate + (6S)-5,6,7,8-tetrahydrofolate [RHEA:11824]
  Cofactors: Mg(2+)
  Location: Cytoplasm
  Evidence for the pathway: by sequence model

Sub-pathway: beta-alanine from L-aspartate
Step 1 of 1: Aspartate 1-decarboxylase, gene panD (BC_1542), UniProt Q81FN5, EC 4.1.1.11
  L-aspartate + H(+) = beta-alanine + CO2 [RHEA:19497]
  Cofactors: pyruvate
  Location: Cytoplasm
  Function: Catalyzes the pyruvoyl-dependent decarboxylation of aspartate to produce beta-alanine.
  Evidence for the pathway: by sequence model

Sub-pathway: (R)-pantothenate from (R)-pantoate and beta-alanine
Step 1 of 1: Pantothenate synthetase, gene panC (BC_1541), UniProt Q81FN6, EC 6.3.2.1
  (R)-pantoate + beta-alanine + ATP = (R)-pantothenate + AMP + diphosphate + H(+) [RHEA:10912]
  Location: Cytoplasm
  Evidence for the pathway: by sequence model
